Characterised fungal biosynthetic genes: arthripenoids (FunBGCs)

Organism: Nectria sp. Z14-w

Genes, in cluster order
- ntnD (AYO60865.1): transcription factor NtnD